MetaCyc pathway class: Reductive TCA Cycles

ModelSEED biochemistry holds 19 reactions in this class.

Broader classes: Autotrophic CO2 Fixation; CO2 Fixation; C1 Compound Utilization and Assimilation; Degradation/Utilization/Assimilation

Pathways whose reactions all fall in this class (4):
- acetyl-CoA biosynthesis III (from citrate) (1 reactions)
- incomplete reductive TCA cycle (8 reactions)
- reductive TCA cycle I (14 reactions)
- reductive TCA cycle II (13 reactions)